Nudt14 (nudix hydrolase 14)
Mus musculus, PhosphoSitePlus regulatory sites

Protein type: EC 3.6.1.45; Hydrolase
UniProt: Q9D142

Modified sites with a known effect (1):
- T141 phosphorylation: TDLRRVAtYMSGVGL | domain NUDIX | function: enzymatic activity, induced | PMID 26048992
